Sfh5 is novel heme-binding protein
Organism: Saccharomyces cerevisiae S288C
Type: Gene Ontology causal activity model
Gene products: SFH5

Activities:
1. heme binding, enabled by SFH5 [direct assay: PMID 32780017]